Candidate Homo sapiens genes, from OCR of the figure and alias matching: BRAF, MAP2K1, NRAS, MAPK3, MAP2K2, KRAS, HRAS, MAPK1

Caption: Activation of the MAPK pathway due to mutations in BRAF leads to increased proliferation and survival of melanoma cells. This growth pathway can be disrupted by targeted agents such as BRAF and MEK inhibitors.
Paper: Dabrafenib and its use in the treatment of metastatic melanoma. Samantha Bowyer, et al. Melanoma Manag. 2015 Aug;2(3):199-208. PMC6094610, F1
Pathway figure: Dabrafenib and its use in the treatment of metastatic melanoma
